Organism: Bacillus subtilis 168
Source: SubtiWiki

Genes in order:
1. yhfT (BSU_10360): unknown
2. yhfS (BSU_10350): unknown
3. yhfR (BSU_10340): unknown

Repressed by: birA

Operon: yhfT to yhfR operon
